Curated chemical-gene interactions, Comparative Toxicogenomics Database
Organism: organism not stated

The compound results in decreased activity of protein:
- CYP1A1 (PMID 22865094)

Compound: Mangifera indica extract (MeSH C501277)
